Text mining of the figure suggests these Homo sapiens genes: TRG, TRD, TRA, TRB, CD4

Caption: Summary of function of Wnt pathway during thymic T cell development. Black triangles indicates the important events during T cell development. Arrows indicate the developmental stages that Wnt pathway potentially has important regulatory function. ETP, early T cell progenitors. Note that TCF-1 also plays a critical role in T cell lineage specification at “ETP-DN1-DN2a” stage, which is not shown in the figure.
Paper: β-catenin/TCF-1 pathway in T cell development and differentiation. Jian Ma, et al. J Neuroimmune Pharmacol. ;7(4):750-762. PMC3582214, F1
Pathway figure: Summary of function of Wnt pathway during thymic T cell development
